MNXR110608: reaction in the MetaNetX namespace

Reaction: 4-Methyl-2,4-bis-(p-hydroxyphenyl)pent-1-ene (MNXM10216) = 2 bisphenol A (MNXM2643)
Not balanced or not checked.
Compounds:
- 4-Methyl-2,4-bis-(p-hydroxyphenyl)pent-1-ene (MNXM10216; chebi:31129), C18H20O2, charge 0, SMILES C=C(CC(C)(C)C1=CC=C(O)C=C1)C1=CC=C(O)C=C1
- bisphenol A (MNXM2643; chebi:33216), C15H16O2, charge 0, SMILES CC(C)(C1=CC=C(O)C=C1)C1=CC=C(O)C=C1

The same reaction in each source database:
- KEGG R06880: 2 Bisphenol A <=> 4-Methyl-2,4-bis-(p-hydroxyphenyl)pent-1-ene
- ModelSEED rxn39777: 2 Bisphenol A = 4-Methyl-2,4-bis-(p-hydroxyphenyl)pent-1-ene
